# Succinate Signalling (SMP0083294, PW084312)

Organism: Homo sapiens
Category: Protein Pathway / Immunological; Cellular Response

## Summary
The Krebs cycle, also known as the citric acid cycle (CAC) or tricarboxylic acid cycle (TCA cycle) occurs in the mitochondria, and it involves the oxidation of acetyl-CoA from glycolysis to form molecules of ATP, as well as NADH, which will later be used to form more ATP. Intermediates from the Krebs cycle can be used as inflammatory signals in the body, specifically in immune cells such as macrophages. Succinic acid, or its anion succinate, can leave the mitochondria and can directly inhibit the prolyl 4-hydroxylase subunit alpha-3 protein, which then allows for additional activation of the hypoxia-inducible factor 1-alpha (HF-1α). The higher levels of HF-1α enhance the expression of genes, including those for interleukin-1 beta (IL-1β). Succinic acid is also necessary for the succinylation of proteins, leading to changes in their structure and function. Another intermediate of the Krebs cycle, NAD, activates the NAD-dependent protein deacetylase sirtuin-3, which is involved in the deacetylase of proteins in the cell, regulating ATP levels and promoting mtDNA transcription when needed. Activated sirtuin-3 inhibits NACHT, LRR and PYD domains-containing protein 3, which works to activate the inflammasome, and thus the increase in NAD+ leads to anti-inflammatory actions in the body. Citric acid is another intermediate of the Krebs cycle, and it activates the production of reactive oxygen species, nitric oxide, which is the precursor for reactive nitrogen species, and prostaglandins. Prostaglandins can act as vasodilators, and as such are involved in the inflammation response. Finally, glutamine is important for immune cells to carry out their functions, and when LPS binds to the Toll-like receptor 4 (TLR4) on the cell surface, activating this response, extra L-glutamine can be transported into the cell to fill this need. The L-glutamine can then be converted to oxoglutaric acid, which is important in the Krebs cycle, leading to the effects from its intermediates on the rest of the inflammatory response.

## Reactions
1. Transport: L-Glutamine [Extracellular Space] => L-Glutamine [Cytoplasm]

## Regulation
LPS core activates (+) Toll-like receptor 4 (TLR4)
Toll-like receptor 4 (TLR4) activates (+) L-Glutamine
L-Glutamine activates (+) Oxoglutaric acid
Succinic acid inhibits (-) Prolyl 4-hydroxylase (P4HA3)
Prolyl 4-hydroxylase (P4HA3) activates (+) hypoxia-inducible factor-1α
hypoxia-inducible factor-1α activates (+) Interleukin-1 beta (IL1B)
Citric acid activates (+) Nitric oxide
NAD activates (+) NAD-dependent protein deacetylase sirtuin-3, mitochondrial (SIRT3)
NAD-dependent protein deacetylase sirtuin-3, mitochondrial (SIRT3) inhibits (-) NACHT, LRR and PYD domains-containing protein 3 (NLRP3)

## Proteins
Prolyl 4-hydroxylase subunit alpha-3 (P4HA3, Q7Z4N8); Hypoxia-inducible factor 1-alpha (HIF1A, Q16665); Interleukin-1 beta (IL1B, P01584); NACHT, LRR and PYD domains-containing protein 3 (NLRP3, Q96P20); NAD-dependent protein deacetylase sirtuin-3, mitochondrial (SIRT3, Q9NTG7); Toll-like receptor 4 (TLR4, O00206)

## Metabolites
Citric acid; L-Glutamine; LPS core; NAD; Nitric oxide; Oxoglutaric acid; Succinic acid

## References
PMID 24361092, PMID 26694970, PMID 30360490, PMID 11104518, PMID 10835634, PMID 11274165, PMID 14500733, PMID 12874193, PMID 12975309, PMID 9782081, PMID 7539918, PMID 9079689, PMID 6083565, PMID 2989698, PMID 3490654, PMID 12186850